Organism: Rhizobium johnstonii (strain DSM 114642 / LMG 32736 / 3841) (Rhizobium leguminosarum bv. viciae)

Sub-pathway: acetoacetate and fumarate from L-phenylalanine
Step 4 of 6: Homogentisate 1,2-dioxygenase, gene hmgA (RL1864), UniProt Q1MI52, EC 1.13.11.5
  homogentisate + O2 = 4-maleylacetoacetate + H(+) [RHEA:15449]
  Cofactors: Fe cation
  Function: Involved in the catabolism of homogentisate (2,5-dihydroxyphenylacetate or 2,5-OH-PhAc), a central intermediate in the degradation of phenylalanine and tyrosine. Catalyzes the oxidative ring cleavage of the aromatic ring of homogentisate to yield maleylacetoacetate.
  Evidence for the pathway: by sequence model

Pathway: L-phenylalanine degradation (amino-acid degradation) in Rhizobium johnstonii (strain DSM 114642 / LMG 32736 / 3841) (Rhizobium leguminosarum bv. viciae).
